MNXR202650: reaction in the MetaNetX namespace

Reaction: (2S)-2-hydroxy-3-methylbutanenitrile = 2-methylpropanal + hydrogen cyanide
Mass and charge balanced.
Compounds:
- (2S)-2-hydroxy-3-methylbutanenitrile (MNXM1379839; chebi:197354), C5H9NO, charge 0, SMILES CC(C)[C@H](O)C#N
- 2-methylpropanal (MNXM5189; chebi:48943), C4H8O, charge 0, SMILES CC(C)C=O
- hydrogen cyanide (MNXM727657; chebi:18407), CHN, charge 0, SMILES [H]C#N

The same reaction in each source database:
- Rhea 77403: 2-methylpropanal + hydrogen cyanide = (2S)-2-hydroxy-3-methylbutanenitrile
